Data on one enzyme class from the literature (BRENDA)

Natural substrates and products:
- abietadiene + [reduced NADPH-hemoprotein reductase] + O2 -> abietadienol + [oxidized NADPH-hemoprotein reductase] + H2O (activity is induced by wounding of the plant tissue reaching a maximum at 10 days after wounding with about a 7fold increase for the abietadiene hydroxylase); Abies grandis [Funk 1994b]
- abietadiene + [reduced NADPH-hemoprotein reductase] + O2 -> abietadienol + [oxidized NADPH-hemoprotein reductase] + H2O (this enzyme catalyzes a step in the pathway of abietic acid biosynthesis); Pinus contorta [Funk 1994a]
- abietadiene + [reduced NADPH-hemoprotein reductase] + O2 -> abietadienol + [oxidized NADPH-hemoprotein reductase] + H2O (this enzyme catalyzes a step in the pathway of abietic acid biosynthesis. Hydroxylation activity is maximally supported by NADPH, and NADH is less effective as reductant); Abies grandis [Funk 1994a]

Substrates and products:
- abietadiene + [reduced NADPH-hemoprotein reductase] + O2 -> abietadienol + [oxidized NADPH-hemoprotein reductase] + H2O; Pinus contorta, Abies grandis [Funk 1994a, Funk 1994b]

Cofactors:
- cytochrome P450 (cytochrome P-450-dependent monooxygenase); Abies grandis [Funk 1994a]
- FAD (omission of flavins results in measurable reduction in both hydroxylation activities); Abies grandis [Funk 1994a]
- FMN (omission of flavins results in measurable reduction in both hydroxylation activities); Abies grandis [Funk 1994a]

Inhibitors (-):
- Ancymidol; Abies grandis [Funk 1994a]
- clotrimazole; Abies grandis [Funk 1994a]
- CO (blue light reversible inhibition); Abies grandis [Funk 1994a]
- cytochrome c; Abies grandis [Funk 1994a]
- Metyrapone; Abies grandis [Funk 1994a]
- miconazole; Abies grandis [Funk 1994a]

IC50:
- 0.0005 mM for clotrimazole (pH 7.5, 32°C); Abies grandis [Funk 1994a]
- 0.0009 mM for cytochrome c (pH 7.5, 32°C); Abies grandis [Funk 1994a]
- 0.005 mM for Metyrapone (pH 7.5, 32°C); Abies grandis [Funk 1994a]
- 0.0093 mM for Ancymidol (pH 7.5, 32°C); Abies grandis [Funk 1994a]
- 0.307 mM for miconazole (pH 7.5, 32°C); Abies grandis [Funk 1994a]

KM:
- 0.0042 mM for abietadiene (pH 7.5, 32°C); Abies grandis [Funk 1994a]

Localisation:
- microsome; Abies grandis, Pinus contorta [Funk 1994a]

Source tissue:
- stem (activity is induced by wounding of the plant tissue); Abies grandis [Funk 1994b]
- stem (cell-free stem extracts); Abies grandis, Pinus contorta [Funk 1994a]

pH optimum:
- 7.5-7.6; Abies grandis [Funk 1994a]

pH range:
- 7-8 (60-70% of maximal activity at pH 7.0 and 8.0); Abies grandis [Funk 1994a]

Temperature optimum:
- 32 °C (assay at); Abies grandis, Pinus contorta [Funk 1994a]

Enzyme: EC 1.14.14.144: abieta-7,13-diene hydroxylase.
KEGG pathways: Biosynthesis of secondary metabolites; Diterpenoid biosynthesis
MetaCyc pathways: abietic acid biosynthesis
Protein:
- Douglas var. latifolia Engelman; Pinus contorta [Funk 1994a]
- Lindl.; Abies grandis [Funk 1994a, Funk 1994b]
Names used:
- abietadiene-18-hydroxylase; Abies grandis, Pinus contorta [Funk 1994a]

References:
[Funk 1994a] Funk, C.; Croteau, R. Diterpenoid resin acid biosynthesis in conifers: characterization of two cytochrome P450-dependent monooxygenases and an aldehyde dehydrogenase involved in abietic acid biosynthesis (1994), Arch. Biochem. Biophys., 308, 258-266.
[Funk 1994b] Funk, C.; Lewinsohn, E.; Vogel, B.; Steele, C.; Croteau, R. Regulation of oleoresinosis in grand fir (Abies grandis). Coordinate induction of monoterpene and diterpene cyclases and two cytochrome P450-dependent diterpenoid hydroxylases by stem wounding (1994), Plant Physiol., 106, 999-1005.